a 3-oxo-Delta(1)-steroid + H2O = a 1-hydroxy-3-oxo steroid
Rhea reaction RHEA:65852

Left side:
- a 3-oxo-Delta(1)-steroid [3-oxo-Δ1 steroid]: CHEBI:20156; formula C19H27OR, charge 0; SMILES *C1CCC2C3CCC4CC(=O)C=CC4(C)C3CCC12C
- H2O [water]: CHEBI:15377; formula H2O, charge 0; SMILES O
Right side:
- a 1-hydroxy-3-oxo steroid [1-hydroxy-3-oxo steroid]: CHEBI:157752; formula C19H29O2R, charge 0; SMILES *C1CCC2C3CCC4CC(=O)CC(O)C4(C)C3CCC12C
Reaction SMILES (left to right): *C1CCC2C3CCC4CC(=O)C=CC4(C)C3CCC12C.[H]O[H]>>*C1CCC2C3CCC4CC(=O)CC(O)C4(C)C3CCC12C
Status: approved, chemically balanced.
Cross-references: MetaCyc RXN-21498
Comment: RHEA:65852 part of RHEA:65848
General form of 2 reaction(s):
- Delta(1)-dihydrotestosterone + H2O = 1,17beta-dihydroxyandrostan-3-one (RHEA:65868)
- 5alpha-androst-1-ene-3,17-dione + H2O = 1-hydroxy-5alpha-androstan-3,17-dione (RHEA:65876)

Literature: PMID:26872041
